Snca (MGI:MGI:1277151)
Organism: Mus musculus
Type: Gene Ontology causal activity model

Annotated activities:
- Snca has arachidonate binding; occurs in brain [direct assay: PMID 16734431]
- Snca has identical protein binding [direct assay: PMID 10978144]
- Snca acts causally upstream of or within negative regulation of neuron apoptotic process [genetic interaction: PMID 16269331]
- Snca acts causally upstream of or within dopamine metabolic process (occurs in corpus striatum) [genetic interaction: PMID 15465911]
- Snca acts causally upstream of or within mitochondrial membrane organization (occurs in brain) [mutant phenotype: PMID 16260631]
- Snca acts causally upstream of or within membrane organization [mutant phenotype: PMID 14507911]
- Snca acts causally upstream of or within positive regulation of neurotransmitter secretion [direct assay: PMID 15510220]
- Snca acts causally upstream of or within excitatory postsynaptic potential (occurs in hippocampus CA1; occurs in CNS neuron (sensu Vertebrata)) [mutant phenotype: PMID 17610578]
- Snca acts causally upstream of or within chemical synaptic transmission (occurs in hippocampus) [genetic interaction: PMID 20974939]
- Snca acts causally upstream of or within fatty acid metabolic process [mutant phenotype: PMID 14507911]
- Snca acts causally upstream of or within synaptic vesicle transport (occurs in hippocampus; occurs in CNS neuron (sensu Vertebrata)) [mutant phenotype: PMID 12388586]
- Snca acts causally upstream of or within response to xenobiotic stimulus [mutant phenotype: PMID 10707987]
- Snca acts causally upstream of or within regulation of macrophage activation [mutant phenotype: PMID 17035541]
- Snca acts causally upstream of or within long-term synaptic potentiation [mutant phenotype: PMID 17689254]
- Snca acts causally upstream of or within regulation of neurotransmitter secretion [genetic interaction, mutant phenotype: PMID 10707987, PMID 12388586, PMID 15510220, PMID 18333965]
- Snca acts causally upstream of or within neutral lipid metabolic process (occurs in brain) [mutant phenotype: PMID 17250686]
- Snca acts causally upstream of or within regulation of dopamine secretion [genetic interaction: PMID 18333965]
- Snca acts causally upstream of or within regulation of glutamate secretion [mutant phenotype: PMID 17689254]
- Snca acts causally upstream of or within not regulation of neuron apoptotic process [mutant phenotype: PMID 15380020]
- Snca acts causally upstream of or within regulation of neuronal synaptic plasticity (occurs in hippocampus CA1) [mutant phenotype: PMID 17610578]
- Snca acts causally upstream of or within microglial cell activation [mutant phenotype: PMID 17035541]
- Snca acts causally upstream of or within synapse organization (occurs in hippocampus CA3) [genetic interaction: PMID 20974939]
- Snca acts causally upstream of or within phospholipid metabolic process (occurs in brain) [mutant phenotype: PMID 15938614]
- Snca acts causally upstream of or within synaptic transmission, dopaminergic [mutant phenotype: PMID 10707987]
- Snca acts causally upstream of or within mitochondrial ATP synthesis coupled electron transport (occurs in brain) [mutant phenotype: PMID 16260631]
- Snca acts causally upstream of or within dopamine biosynthetic process (occurs in corpus striatum) [mutant phenotype: PMID 10707987]
- Snca acts causally upstream of or within adult locomotory behavior [genetic interaction: PMID 18333965]
- Snca acts causally upstream of or within fatty acid metabolic process (occurs in brain) [mutant phenotype: PMID 17250686]
- Snca acts causally upstream of or within regulation of long-term neuronal synaptic plasticity (occurs in hippocampus) [mutant phenotype: PMID 15510220]
- Snca acts causally upstream of or within regulation of acyl-CoA biosynthetic process [mutant phenotype: PMID 16636270]
- Snca acts causally upstream of or within regulation of locomotion [mutant phenotype: PMID 10707987]
- Snca acts causally upstream of or within positive regulation of synaptic transmission [mutant phenotype: PMID 15579163]
- Snca acts causally upstream of or within phospholipid metabolic process [mutant phenotype: PMID 16260631]
- Snca acts causally upstream of or within cellular response to oxidative stress [mutant phenotype: PMID 16298531]
Other statements:
- Snca (located in cytoplasm (part of erythrocyte)) [direct assay: PMID 17475220]
- Snca (located in cytoskeleton (part of corpus striatum)) [direct assay: PMID 17077307]
- Snca (located in inclusion body) [direct assay: PMID 24076025]
- Snca (located in plasma membrane (part of erythrocyte)) [direct assay: PMID 17475220]
- Snca (located in synapse) [direct assay: PMID 10964942]